# NR1H2-PPARG complex

Organism: Homo sapiens
Source: CORUM
Cell line: in vitro
Purification: surface plasmon resonance
Reference: PMID 15722453

LXRs are nuclear receptors that regulate the metabolisms of several important lipids, including cholesterol and bile acids. PPARgamma is a ligand-dependent transcription factor influencing the adipocyte differentiation and glucose homeostasis.

Subunits (2):
- NR1H2 (nuclear receptor subfamily 1 group H member 2): Oxysterols receptor LXR-beta
- PPARG (peroxisome proliferator activated receptor gamma): Peroxisome proliferator-activated receptor gamma

Synonyms: LXRbeta-NR1C3 complex
Functions: nucleus; regulation of DNA-templated transcription; cellular response to hormone stimulus
Drugs: Using surface plasmon resonance technology it was shown that Troglitazone reinforces the PPARG/LXRA heterodimerization, but slightly inhibits the formation of the PPARG/LXRB complex (PMID: 15722453).
